One subsystem of Curated model of A. baumannii ATCC 19606 (BioModels MODEL2406250008), a genome-scale metabolic model of Acinetobacter baumannii ATCC 19606 = CIP 70.34 = JCM 6841: 1 reaction and 3 genes.

1. 4'-phosphopantetheinyl transferase, EC 2.7.8.-
   CMP-2-aminoethylphosphonate + N-Acylsphingosine <=> Ceramide 2-aminoethylphosphonate + CMP  (cytoplasm)
   Genes: PROKKA_00611 or PROKKA_02178 or PROKKA_00984

Subsystem: Phosphonate and phosphinate metabolism; rn00600 Sphingolipid metabolism; rn01100 Metabolic pathways ///